A mathematical model (Neurospora crassa OR74A)

Compartments: cytoplasm (size 1) GO:0005737; nucleus (size 1) GO:0005634

Species
- FC: in cytoplasm; initial 2.46246; UniProt P19970 frq
- FCp: in cytoplasm; initial 2.71231; UniProt P19970 frq
- FN: in nucleus; initial 1.844; UniProt P19970 frq
- FNp: in nucleus; initial 2.74225; UniProt P19970 frq
- MF: in nucleus; initial 0.725579; UniProt P19970 frq

Reactions
1. FCdeg (degradation): FC => (nothing)
   rate = vd * FC
   GO:0009056
2. FCpdeg (degradation): FCp => (nothing)
   rate = vdp * FCp
   GO:0009056
3. FCptrl (translation): (nothing) => FCp
   modifier: MF (raises the rate)
   rate = ksp * MF
   GO:0006412
4. FCptrs (transport): FCp <=> FNp
   rate = k1np * FCp - k2np * FNp
   GO:0006810
5. FCtrl (translation): (nothing) => FC
   modifier: MF (raises the rate)
   rate = ks * MF
   GO:0006412
6. FCtrs (transport): FC <=> FN
   rate = k1n * FC - k2n * FN
   GO:0006810
7. MFdeg (degradation): MF => (nothing)
   rate = vm * MF / (km + MF)
   GO:0009056
8. MFtrn (transcription): (nothing) => MF
   modifiers: FN, FNp
   rate = (vs + amp * (1 + tanh(2 * (time - 24 * floor(time / 24) - dawn))) * (1 - tanh(2 * (time - 24 * floor(time / 24) - dusk))) / 4) * ki^n / (ki^n + (FN + FNp)^n)
   GO:0006351

Rules and equations
- Tot_FRQ = FC + FCp + FN + FNp

Parameters
amp = 0; dawn = 6; dusk = 18; k1n = 0.222637; k1np = 0.272306; k2n = 0.331485; k2np = 0.295421; ki = 5.04543; km = 0.0846004; ks = 0.313846; ksp = 0.29484; n = 6.3958
vd = 0.161111; vdp = 0.13975; vm = 0.885376; vs = 1.22363

This is akman2 (SBML model, repository ICB-DCM/solverstudy).

Organism: Neurospora crassa OR74A